N-acetylneuraminate degradation in Bacillus cereus (strain AH187)

Class: Amino-sugar metabolism

Sub-pathway: D-fructose 6-phosphate from N-acetylneuraminate
Step 5 of 5: Glucosamine-6-phosphate deaminase, gene nagB (BCAH187_A4185), UniProt B7HN32, EC 3.5.99.6
  alpha-D-glucosamine 6-phosphate + H2O = beta-D-fructose 6-phosphate + NH4(+) [RHEA:12172]
  Evidence for the pathway: by sequence model
